Gene set: BERGMANN_YDA_DN
Species: Arabidopsis thaliana
Database: PlantGSEA
Description: Down regulated in yda (Table S4 (A) PubmedID:15178800)
Collection: Literature

Genes (111):
- AAP4 (amino acid permease 4)
- ADF9 (actin depolymerizing factor 9)
- AIG1 (P-loop containing nucleoside triphosphate hydrolases superfamily protein)
- AT1G08230 (Transmembrane amino acid transporter family protein)
- AT1G09500 (NAD(P)-binding Rossmann-fold superfamily protein)
- AT1G18460 (alpha/beta-Hydrolases superfamily protein)
- AT1G18810 (phytochrome kinase substrate-like protein)
- AT1G21920 (Histone H3 K4-specific methyltransferase SET7/9 family protein)
- AT1G29430 (SAUR-like auxin-responsive protein family)
- AT1G30760 (FAD-binding Berberine family protein)
- AT1G47400 (uncharacterized protein)
- AT1G47980 (desiccation-like protein)
- AT1G52870 (Peroxisomal membrane 22 kDa (Mpv17/PMP22) family protein)
- AT1G60740 (Thioredoxin superfamily protein)
- AT1G76110 (HMG (high mobility group) box protein with ARID/BRIGHT DNA-binding domain-containing protein)
- AT1G76590 (PLATZ transcription factor family protein)
- AT2G05540 (Glycine-rich protein family)
- AT2G15010 (Plant thionin)
- AT2G17880 (Chaperone DnaJ-domain superfamily protein)
- AT2G21820 (seed maturation protein)
- AT2G25790 (Leucine-rich receptor-like protein kinase family protein)
- AT2G29290 (NAD(P)-binding Rossmann-fold superfamily protein)
- AT2G35260 (CAAX protease self-immunity protein)
- AT2G40460 (Major facilitator superfamily protein)
- AT2G41820 (Leucine-rich repeat protein kinase family protein)
- AT3G16220 (Putative eukaryotic LigT)
- AT3G17770 (Dihydroxyacetone kinase)
- AT3G20340 (protein expression protein)
- AT3G44970 (Cytochrome P450 superfamily protein)
- AT3G56350 (Iron/manganese superoxide dismutase family protein)
- AT3G59930 (defensin-like protein)
- AT4G16920 (Disease resistance protein (TIR-NBS-LRR class) family)
- AT4G19160 (transglutaminase family protein)
- AT4G21020 (Late embryogenesis abundant protein (LEA) family protein)
- AT5G06730 (Peroxidase superfamily protein)
- AT5G10120 (Ethylene insensitive 3 family protein)
- AT5G11250 (Disease resistance protein (TIR-NBS-LRR class))
- AT5G11420 (transmembrane protein, putative (Protein of unknown function, DUF642))
- AT5G12900 (DNA double-strand break repair RAD50 ATPase)
- AT5G16980 (Zinc-binding dehydrogenase family protein)
- AT5G20110 (Dynein light chain type 1 family protein)
- ATCTH (Zinc finger C-x8-C-x5-C-x3-H type family protein)
- ATL8 (RING/U-box superfamily protein)
- ATS1
- BGLU45 (beta-glucosidase 45)
- BGLU9 (beta glucosidase 9)
- BHLH101 (basic helix-loop-helix (bHLH) DNA-binding superfamily protein)
- bHLH39 (basic helix-loop-helix (bHLH) DNA-binding superfamily protein)
- BTS (zinc finger protein-like protein)
- BZIP61 (Basic-leucine zipper (bZIP) transcription factor family protein)
- CcdA (cytochrome c biogenesis protein family)
- CRU3 (cruciferin 3)
- CYP706A5 (cytochrome P450, family 706, subfamily A, polypeptide 5)
- CYP709B2 (cytochrome P450, family 709, subfamily B, polypeptide 2)
- CYP71A12 (cytochrome P450 family 71 polypeptide)
- DFR (dihydroflavonol 4-reductase)
- DIN2 (Glycosyl hydrolase superfamily protein)
- DML1 (demeter-like 1)
- ECS1 (ECS1)
- EPR1 (Homeodomain-like superfamily protein)
- ESE3 (Integrase-type DNA-binding superfamily protein)
- EXPA1 (expansin A1)
- FRO3 (ferric reduction oxidase 3)
- GA3OX1 (gibberellin 3-oxidase 1)
- GASA6 (Gibberellin-regulated family protein)
- GGH3 (gamma-glutamyl hydrolase 3)
- HIS1-3 (histone H1-3)
- HO3 (heme oxygenase 3)
- HSD5 (hydroxysteroid dehydrogenase 5)
- HSP17.6A (heat shock protein 17.6A)
- JKD (C2H2-like zinc finger protein)
- LCR67 (low-molecular-weight cysteine-rich 67)
- LOG1 (Putative lysine decarboxylase family protein)
- LOG5 (Putative lysine decarboxylase family protein)
- MGL (methionine gamma-lyase)
- MYB16 (myb domain protein 16)
- MYB79 (myb domain protein 79)
- NAC003 (NAC domain containing protein 3)
- NAC042 (NAC domain containing protein 42)
- OLEO1 (oleosin 1)
- ORG1 (OBP3-responsive protein 1)
- PDF2.1 (Scorpion toxin-like knottin superfamily protein)
- PDX1L4 (putative PDX1-like protein 4)
- PER1 (1-cysteine peroxiredoxin 1)
- PP2-A13 (phloem protein 2-A13)
- PPC2 (phosphoenolpyruvate carboxylase 2)
- PRA1.F1 (prenylated RAB acceptor 1.F1)
- RbcX1 (Chaperonin-like RbcX protein)
- RPM1 (NB-ARC domain-containing disease resistance protein)
- SAG29 (senescence-associated gene 29)
- SAUR68 (SAUR-like auxin-responsive protein family)
- SCPL13 (serine carboxypeptidase-like 13)
- SESA1 (seed storage albumin 1)
- SESA2 (seed storage albumin 2)
- SESA3 (seed storage albumin 3)
- SESA5 (seed storage albumin 5)
- SGR5 (C2H2-like zinc finger protein)
- SIP2 (seed imbibition 2)
- SIS (E3 ubiquitin-protein ligase RLIM-like protein)
- SOM (Zinc finger C-x8-C-x5-C-x3-H type family protein)
- STY46 (ACT-like protein tyrosine kinase family protein)
- THA1 (threonine aldolase 1)
- UBC8 (ubiquitin conjugating enzyme 8)
- UGT73B4 (UDP-glycosyltransferase 73B4)
- UGT73B5 (UDP-glucosyl transferase 73B5)
- UGT76C2 (UDP-glucosyl transferase 76C2)
- UP6 (uncharacterized protein)
- UPB1 (transcription factor UPBEAT protein)
- WRI4 (Integrase-type DNA-binding superfamily protein)
- YDA (Protein kinase superfamily protein)
- ZFP4 (zinc finger protein 4)
